Text mining of the figure suggests these Drosophila melanogaster genes: InR, Hsf, Akt, foxo, p53

Caption: Regulation of Hsp genes by HSF and FOXO. Three signaling pathways (HSF, IIS and JNK) converge upon the transcription factors FOXO and HSF to activate expression of Hsp genes. (i) FOXO and HSF transcription factors reside in the nucleus, bound to the promoter of an Hsp gene, where they activate expression of Hsps and other genes and promote stress resistance and longevity. ROS (Reactive Oxygen Species; shown in red) can activate the JNK stress-response pathway (and other factors) that in turn activate the FOXO transcription factor and facilitate its translocation into the nucleus. (ii) IIS acts to negatively regulate the activity of FOXO. The insulin-like receptor (InR in Drosophila; Daf2 in C. elegans) is activated by binding of insulin-like ligands (not shown). The InR initiates a signal transduction cascade involving the Insulin Receptor Substrate (called IRS in mammals and CHICO in Drosophila), PI3K (AGE1 in C. elegans) and the serine/threonine protein kinase AKT. AKT phosphorylates FOXO, which results in FOXO remaining sequestered in the cytoplasm. In this way, active signaling through the IIS pathway negatively regulates FOXO, Hsp expression, and lifespan. (iii) Although Hsps are abundant in cells, there appears to be very little excess, as partial reductions in specific Hsps using RNAi tends to have profound effects. Hsps that are “available” for binding to a client, such as a newly denatured protein, become so by dissociating from other clients. For example, the denaturation of cytosolic proteins by ROS or heat (iv) reveals hydrophobic amino acid residues that bind and sequester Hsps (Hsps indicated as black ovals). The Hsps are titrated away from other clients, including HSF. Dissociation of the Hsps from HSF monomers allows HSF to convert to the active trimeric form, translocate to the nucleus, and activate the expression of Hsp genes. The resultant high-level expression of the Hsp genes produces sufficient Hsp protein to again bind to and inactivate HSF (v), thereby providing a negative feedback to terminate the response. The Hsps bind to a wide variety of clients, including inhibitory interactions with the tumor-suppressor (and senescence-regulatory protein) p53. In this way, stresses such as heat or oxidative stress that cause the denaturation of proteins can coordinately affect a variety of pathways by sequestering the Hsps away from their networks of clients. HSF, heat shock factor; IIS, insulin/IGF1-like signaling pathway; InR, insulin receptor; PI3K, phosphatidyl inositol 3 kinase (AGE1 in C. elegans); AKT, serine/threonine protein kinase; JNK, Jun N-terminal kinase.Key: Solid arrowheads indicate activation. T-bars indicate inhibition. Single-side arrowheads indicate partitioning between two subcellular compartments or states.
Paper: Hsps and Aging. John Tower. Trends Endocrinol Metab. ;20(5):10.1016/j.tem.2008.12.005. PMC3835556, F1
Pathway figure: Regulation of Hsp genes by HSF and FOXO
